Complex: TANK-TRAF2-TRAF3 complex
Species: Homo sapiens
Database: CORUM
Functions: signaling
Purification: tandem affinity purification
Reference: PMID 14743216

Subunits (3):
- TANK (TRAF family member associated NFKB activator): TRAF family member-associated NF-kappa-B activator
- TRAF2 (TNF receptor associated factor 2): TNF receptor-associated factor 2
- TRAF3 (TNF receptor associated factor 3): TNF receptor-associated factor 3
